Regulation of muscle glucose uptake and glycogen synthesis by insulin and contraction
Organismal Carbohydrate and Lipid Homeostasis. D. Grahame Hardie. Cold Spring Harb Perspect Biol. 2012 May;4(5):a006031. PMC3331699, F3

Regulation of muscle glucose uptake and glycogen synthesis by insulin and contraction. In resting muscle in the fed state, insulin binding to its receptor activates the PI-3-kinase → Akt pathway. Akt phosphorylates the Rab-GAP protein TBC1D4 (AS160) attached to GLUT4 storage vesicles (GSVs), causing its dissociation and promoting Rab:GTP-mediated fusion of GSVs with the plasma membrane and increased glucose uptake. This causes accumulation of glucose 6-phosphate (G6P), which activates glycogen synthase; the latter is also dephosphorylated and activated following inactivation of GSK3 by Akt. Muscle contraction, by contrast, causes increases in ADP and AMP levels that activate AMPK. AMPK phosphorylates TBC1D1, causing GSVs to fuse with the membrane. In this case, G6P does not accumulate because of the demand for ATP, and AMPK also inactivates glycogen synthase. This drives flux from increased glucose uptake into ATP production rather than glycogen synthesis.
